Nitrogen Oxides
organism not stated, Comparative Toxicogenomics Database, MeSH D009589

Effects on cell and tissue processes:
- [Genistein affects reactive nitrogen species metabolic process] which results in decreased abundance of Nitrogen Oxides (PMID 15832817)
- [genistin affects reactive nitrogen species metabolic process] which results in decreased abundance of Nitrogen Oxides (PMID 15832817)
- [kaempferol affects reactive nitrogen species metabolic process] which results in decreased abundance of Nitrogen Oxides (PMID 15832817)
- [Quercetin affects reactive nitrogen species metabolic process] which results in decreased abundance of Nitrogen Oxides (PMID 15832817)
